Glycine cleavage
Bacteria and Archaea, COG database 2024

Orthologous groups:
- GcvP1: Glycine cleavage system protein P (pyridoxal-binding), N-terminal domain (COG0403; category amino acid transport and metabolism; PDB 4LGL)
- GcvT: Glycine cleavage system protein T (aminomethyltransferase) (COG0404; category amino acid transport and metabolism; PMID 25433025, 25505271; PDB 2GAH)
- GcvH: Glycine cleavage system protein H (lipoate-binding) (COG0509; category amino acid transport and metabolism; PDB 1DXM)
- GcvP2: Glycine cleavage system protein P (pyridoxal-binding), C-terminal domain (COG1003; category amino acid transport and metabolism; PDB 4LGL)
